Regulated entity: RNF183
Type: protein
Organism: Homo sapiens
Identifier: Q96D59
Protein name: E3 ubiquitin-protein ligase RNF183

Curated causal relations that act on it:
Ub:E2 (complex: E2 conjugating enzyme, Ubiquitin) up-regulates the activity of RNF183 by ubiquitination.
  Evidence (PMID 34199813; Homo sapiens): The ubiquitination process is mediated sequentially by three classes of enzymes consisting of a Ub-activating enzyme E1, a Ub-conjugating enzyme E2, and a Ub ligase E3. Ub is first activated by E1 in an adenosine 5′-triphosphate (ATP)-dependent manner t